MNXR202599: multiple inositol-polyphosphate phosphatase

Reaction: 1D-myo-inositol 2,3-bisphosphate (MNXM1379606) + H2O (WATER) = 1D-myo-inositol 2-phosphate (MNXM8031) + phosphate (MNXM9)
Mass and charge balanced.
Compounds:
- 1D-myo-inositol 2,3-bisphosphate (MNXM1379606; chebi:195538), C6H10O12P2, charge -4, SMILES O=P([O-])([O-])O[C@@H]1[C@@H](O)[C@H](O)[C@@H](O)[C@H](O)[C@@H]1OP(=O)([O-])[O-]
- H2O (WATER; mnx:WATER), H2O, charge 0, SMILES [H]O[H]
- 1D-myo-inositol 2-phosphate (MNXM8031; chebi:84142), C6H11O9P, charge -2, SMILES O=P([O-])([O-])O[C@@H]1[C@H](O)[C@@H](O)[C@H](O)[C@@H](O)[C@@H]1O
- phosphate (MNXM9; chebi:43474), HO4P, charge -2, SMILES [H]OP(=O)([O-])[O-]
EC numbers: 3.1.3.62 (multiple inositol-polyphosphate phosphatase)

The same reaction in each source database:
- Rhea 77139: 1D-myo-inositol 2,3-bisphosphate + H2O = 1D-myo-inositol 2-phosphate + phosphate
